nystatin-like Pseudonocardia polyene (NPP) biosynthetic gene cluster from Pseudonocardia autotrophica (MIBiG BGC0000116)

Organism: Pseudonocardia autotrophica (NCBI taxon 2074)
Biosynthetic class: PKS
Locus: EU108007.1
Annotation: completeness unknown, quality questionable.

Compounds
- nystatin-like Pseudonocardia polyene (NPP): C55H88N2O22, 1128.5829 Da; SMILES CC1/C=C/C=C/CC/C=C/C=C/C=C/C=C/C(CC2C(C(CC(O)(O2)CC(C(CCC(CC(CC(CC(OC(C(C1O)C)C)=O)O)O)O)O)O)O)C(O)=O)O[C@]3([H])[C@@H](O)[C@@H](N)[C@H](O[C@H]4O[C@@H](CO)[C@H](O)[C@@H](O)[C@@H]4NC(C)=O)[C@@H](C)O3; bioactivity: Antifungal, Other; structure evidence: Mass spectrometry [PMID 22382166]; NMR [PMID 22382166]

Genes, in cluster order
- NppF (ABV83217.1; 224 aa, - strand): Phosphopantetheinyl transferase. predicted role: biosynthetic, additional; domain order ACPS
- NppG (ABV83218.1; 592 aa, - strand): ABC transporter. predicted role: transport
- NppH (ABV83219.1; 584 aa, - strand): ABC transporter. predicted role: transport
- cppDIII (ABV83220.1; 344 aa, + strand): GDP-mannose-4,6-dehydratase. predicted role: biosynthetic, additional; domains RmlD_sub_bind
- NppI (ABV83221.1; 9499 aa, + strand): modular polyketide synthase. predicted role: biosynthetic; domain order PKS_Docking_Nterm - PKS_KS(Modular-KS) - PKS_AT - PKS_DH - PKS_KR - ACP - PKS_KS(Modular-KS) - PKS_AT - PKS_KR - ACP - PKS_KS(Modular-KS) - PKS_AT - PKS_KR - ACP - PKS_KS(Modular-KS) - PKS_AT - PKS_KR - PKS_PP - PKS_KS(Modular-KS) - PKS_AT - PKS_KR - PKS_PP - PKS_KS(Modular-KS) - PKS_AT - PKS_KR - PKS_PP - PKS_Docking_Cterm
- NppJ (ABV83222.1; 5425 aa, + strand): modular polyketide synthase. predicted role: biosynthetic; domain order PKS_KS(Modular-KS) - PKS_AT - PKS_DH - PKS_ER - PKS_KR - PKS_PP - PKS_KS(Modular-KS) - PKS_AT - PKS_KR - PKS_PP - PKS_KS(Modular-KS) - PKS_AT - PKS_DH - PKS_KR - PKS_PP - PKS_Docking_Cterm
- NppK (ABV83223.1; 2031 aa, + strand): modular polyketide synthase. predicted role: biosynthetic; domain order PKS_Docking_Nterm - PKS_KS(Modular-KS) - PKS_AT - PKS_DH - PKS_KR - PKS_PP - Thioesterase
- NppL (ABV83224.1; 403 aa, + strand): P450 mono oxygenase. predicted role: biosynthetic, additional; domains p450
- NppN (ABV83225.1; 413 aa, - strand): P450 mono oxygenase. predicted role: biosynthetic, additional; domains p450
- NppDII (ABV83226.1; 352 aa, - strand): Aminotransferase. predicted role: biosynthetic, additional; domain order Aminotran_1_2
- NppDI (ABV83227.1; 489 aa, - strand): Glycosyltransferase. predicted role: biosynthetic, additional
- NppA (ABV83228.1; 1097 aa, + strand): modular polyketide synthase. predicted role: biosynthetic; domain order PKS_KS(Modular-KS) - PKS_AT - PKS_PP - PKS_Docking_Cterm
- NppB (ABV83229.1; 3175 aa, + strand): modular polyketide synthase. predicted role: biosynthetic; domain order PKS_Docking_Nterm - PKS_KS(Modular-KS) - PKS_AT - PKS_KR - ACP - PKS_KS(Modular-KS) - PKS_AT - PKS_KR - PKS_PP - PKS_Docking_Cterm
- NppC (ABV83230.1; 10876 aa, + strand): modular polyketide synthase. predicted role: biosynthetic; domain order PKS_KS(Modular-KS) - PKS_AT - PKS_DH - PKS_KR - ACP - PKS_KS(Modular-KS) - PKS_AT - PKS_DH - PKS_KR - ACP - PKS_KS(Modular-KS) - PKS_AT - PKS_DH - PKS_ER - PKS_KR - PKS_PP - PKS_KS(Modular-KS) - PKS_AT - PKS_DH - PKS_KR - ACP - PKS_KS(Modular-KS) - PKS_AT - PKS_DH - PKS_KR - PKS_PP - PKS_KS(Modular-KS) - PKS_AT - PKS_DH - PKS_KR - ACP - PKS_Docking_Cterm
- NppE (ABV83231.1; 274 aa, + strand): Thioesterase. predicted role: biosynthetic, additional; domain order Thioesterase
- NppRI (ABV83232.1; 946 aa, + strand): Regulation. predicted role: regulatory
- NppRII (ABV83233.1; 765 aa, + strand): Regulation. predicted role: regulatory
- NppRIII (ABV83234.1; 925 aa, + strand): Regulation. predicted role: regulatory
- NppO (ABV83235.1; 526 aa, - strand): Decarboxylase. predicted role: biosynthetic, additional
- NppRIV (ABV83236.1; 213 aa, - strand): Regulation
- NppM (ABV83237.1; 138 aa, - strand): Ferredoxin
- NppRV (ABV83238.1; 963 aa, + strand): Regulation. predicted role: regulatory
- NppRVI (ABV83239.1; 684 aa, + strand): Regulation. predicted role: regulatory

References: PMID 19697072, PMID 22382166